Pathway figure: Impact of Lipid Metabolism on Antitumor Immune Response
Paper: Impact of Lipid Metabolism on Antitumor Immune Response. Nesrine Mabrouk, et al. Cancers (Basel). 2022 Apr;14(7):1850. PMC8997602, F1
Possible Homo sapiens genes, matched automatically to the figure's text: CXCR2, SLC27A2, STAT1, STAT3

Caption: Neutrophils reprogramming to PMN-MDSCs. GM-CSF attaches to the neutrophil receptor, which undergoes gene rearrangement via STAT5 phosphorylation, leading to scl27a2 gene transcription and FATP2 expression. This mechanism leads to the conversion of neutrophils to PMN-MDSCs. Once the reprogramming is complete and FATP2 is attached to the membrane, the PMN-MDSCs will absorb the arachidonic acid, which will be responsible for the synthesis and the secretion of PGE2. The latter, as well as iNOS (produced in response to STAT1 signaling pathway) and arginase (produced in response to STAT3 signaling pathway) will induce the suppression of CD8 T lymphocytes and therefore lead to the proliferation of cancer cells.
